Debranching enzyme transfers 3-glucose blocks from branches in limit dextrin
Signed pathway graph from Reactome. Organism: Homo sapiens.
Genes (3): AGL, GYG1, GYG2

AGL activates or gives rise to (+) GYG1; GYG2